Possible Homo sapiens genes, matched automatically to the figure's text: EGFR, MIR9-2, IRS1, APC, PDCD4, DNMT3A, PIK3CA, SPRY2, ZEB1, PI3

Caption: CircRNA-miRNA interactions are potentially involved in the initiation and progression of CRC. a Network of circRNA-miRNA interactions potentially associated with the KEGG pathway of COLORECTAL CANCER. The network was based on the top 10 dysregulated circRNAs in CRC and their predicted target miRNAs with experimentally supported or in silico predicted target genes which were involved in the KEGG pathway of COLORECTAL CANCER. miRanda software was used to predict the target miRNAs of circRNAs, and miRPath software was used to identify miRNAs associated with the COLORECTAL CANCER pathway. The purple square node represented up-regulated circRNAs. The cyan square node represented down-regulated circRNAs. The red star node represented miRNAs associated with COLORECTAL CANCER pathway. The log2FC was represented by a color scale, increased from cyan (relatively lower log2FC) to purple (relatively higher log2FC). b The top 10 dysregulated circRNAs were potentially associated with the KEGG pathway of MicroRNAs in cancer (section of “Colorectal cancer”). Target miRNAs of top 10 dysregulated circRNAs were screened according to the KEGG pathway of MicroRNAs in cancer, and target miRNAs associated with the KEGG pathway of MicroRNAs in cancer were identified. Among the top 10 dysregulated circRNAs, circPRKAG2, circITGAL, circDDX17, circASPHD1, circSPIDR, and circHOMER1 could potentially bind to miRNAs involved in the KEGG pathway of MicroRNAs in cancer. Modified from the KEGG pathway map of MicroRNAs in cancer
Paper: RNA sequencing reveals the expression profiles of circRNA and indicates that circDDX17 acts as a tumor suppressor in colorectal cancer. Xiang-Nan Li, et al. J Exp Clin Cancer Res. 2018;37:325. PMC6307166, Fig. 4
Pathway figure: CircRNA-miRNA interactions are potentially involved in the initiation and progression of CRC
